# Oxycodegol phosphate (USAN)
KEGG drug D11425

Properties:
- Formula: C31H49NO10. H3PO4
- Exact mass: 693.3125
- Mol weight: 693.72

Efficacy:
- Analgesic (narcotic), Opioid receptor agonist

Targets:
- OPRM1

Pathways of the targets:
- Neuroactive ligand-receptor interaction (hsa04080)

Classification:
- Target-based classification of drugs > G Protein-coupled receptors > Rhodopsin family > Opioid > OPRM1

Comment:
- Treatment of moderate to severe chronic low back pain
- Chemical structure group: DG03013

Cross-references:
- PubChem: 384585402
